Regulon: Zur regulon
Species: Chloroflexus sp. Y-400-fl
Database: RegPrecise 3
Biological process: Zinc homeostasis
Effector: Zinc ion, (Zn2+)
Regulator family: FUR
Regulator locus tag: Chy400_1857
Regulog: Zur - Chloroflexia
Regulator type: Transcription factor
Regulation mode: repressor
Size: 3 genes in 1 operons
Method: comparative genomics reconstruction; positions are relative to the first gene's start codon

Regulated operons:
Operon znuA-znuC-znuB
  Site: TTTTGAAACAATGTTTCATTA at -35 (score 6.1)
  znuA (Chy400_2148): Zinc ABC transporter, periplasmic-binding protein ZnuA
  znuC (Chy400_2149): Zinc ABC transporter, ATP-binding protein ZnuC
  znuB (Chy400_2150): Zinc ABC transporter, permease protein ZnuB
